SSBP1: pathway-derived functional interactions
Reactome functional interaction network. Organism: Homo sapiens.

- SSBP1 is acted on by [catalysis] RNASEH1.
- SSBP1 is functionally linked, without direction, to [same complex, shared input] CLPP, CLPX, LONP1, POLG, POLG2, POLRMT, TWNK.